Preclinical CRISPR-based gene editing strategies under investigation for EB
Developing CRISPR-Based Therapies for Epidermolysis Bullosa: A Comprehensive Review of Current Strategies. Alex du Rand, et al. Drugs. 2026 Feb 23;86(4). PMC13005845, F2

The preclinical CRISPR-based gene editing strategies under investigation for EB. A Gene editing facilitated by Cas9 nuclease or Cas9n can be used for gene reframing, gene inactivation, or HDR. Gene reframing aims to introduce INDELs or excise faulty exons mediated by EJ repair to restore the open reading frame and consequent protein expression. Gene inactivation employs an sgRNA designed to overlap with a dominant mutation to facilitate INDEL formation specifically on the mutant allele to disrupt the open reading frame and protein expression. For precise gene repair, an HDR template containing a desired edit (shown in green) flanked by homology arms promotes genomic integration into the target locus. B Gene editing facilitated by BE aims to convert A•T→G•C or C•G→T•A base pairs. To achieve this, a deaminase enzyme fused to a Cas9n deaminates a target nucleotide to form an intermediate nucleotide (uracil if using a cytosine base editor, inosine if using an adenine base editor), which is then converted to a different base via the MMR pathway. The Cas9n generates a nick on the opposite strand to bias repair towards the strand containing the deaminated nucleotide. Cytosine base editors contain a UGI enzyme fusion to prevent reversion of the uracil intermediate back to the original nucleotide. C PE employs an RT fused to a Cas9n complexed with a specialized ‘pegRNA.’ Following the generation of a nick on the non-target strand, a 3ʹ flap is liberated and hybridizes with a PBS within the pegRNA, initiating reverse transcription and installation of the desired edit using the RT template. The newer PE3 system includes an additional nicking gRNA targeting the unedited strand (target strand) to enhance gene editing efficiency by biasing retention of the edited strand. Created in BioRender (www.biorender.com). BE base editing, Cas CRISPR-associated protein, Cas9n Cas9 nickase, CRISPR clustered regularly interspaced short palindromic repeats, EB epidermolysis bullosa, EJ end joining, gRNA guide RNA, HDR homology-directed repair, INDEL insertion and deletion, MMR mismatch repair, PBS primer binding site, PE prime editing, pegRNA PE gRNA, RT reverse transcriptase, sgRNA single guide RNA, UGI uracil glycosylase inhibitor

Text mining of the figure suggests these Homo sapiens genes: AN
